Organism: Meyerozyma guilliermondii (strain ATCC 6260 / CBS 566 / DSM 6381 / JCM 1539 / NBRC 10279 / NRRL Y-324) (Yeast) (Candida guilliermondii)

Sub-pathway: 3,4-dihydroxybenzoate from 3-dehydroquinate
Step 1 of 2: Catabolic 3-dehydroquinase, gene DQD1, UniProt A5DAY6, EC 4.2.1.10
  3-dehydroquinate = 3-dehydroshikimate + H2O [RHEA:21096]
  Function: Is involved in the catabolism of quinate. Allows the utilization of quinate as carbon source via the beta-ketoadipate pathway.
  Evidence for the pathway: by sequence model

Pathway: 3,4-dihydroxybenzoate biosynthesis (aromatic compound metabolism) in Meyerozyma guilliermondii (strain ATCC 6260 / CBS 566 / DSM 6381 / JCM 1539 / NBRC 10279 / NRRL Y-324) (Yeast) (Candida guilliermondii).
